Synergistic Effect of Statins and Abiraterone Acetate on the Growth Inhibition of Neuroblastoma via Targeting Androgen Receptor
Synergistic Effect of Statins and Abiraterone Acetate on the Growth Inhibition of Neuroblastoma via Targeting Androgen Receptor. Zengchun Hu, et al. Front Oncol. 2021;11:595285. PMC8141582, F7

Schematic view of a hypothesis that the crosstalk of AR signaling pathway with PI3K-Akt-mTOR pathway facilitate de novo synthesis of cholesterol via activation of SREBPs and thereafter the androgen (testosterone) production increases in a neuroblastoma cell. In view of this hypothesis, a statin in cooperation with abiraterone acetate inhibits cholesterol and androgen production and therefore they turn on a repression of AR-SCAP-SREBPs-HMGCR-Cholosterol-CYP17A1-Androgen positive feedback loop. VEGF-mediated angiogenesis in MYCN-amplified NB cells depends on PI3K/Akt-driven signaling that most likely bypasses mTOR (), while inhibition of AR signaling by combined statins with AA is likely independent of MYCN status. Yellow arrow, activation, induction, up-regulation, or directions of movements; red drumstick, inhibition; dashed blue arrow, synthetic route of cholesterol and androgen under the control of key enzymes. HMGCS, HMGCR, FDPS, and CYP17A1, all of them are transcriptionally regulated by SREBP-n (N-terminal of SREBPs); SRE, sterol response element; ARE, androgen receptor response element.

Automatic matches of the figure's words to Homo sapiens gene names (unchecked): CYP17A1, FDPS, HMGCR, MTOR, TSC2, TSC1, SCAP
